Caption: This diagram illustrates the temperature response mechanism of enzymes and genes involved in starch and storage protein synthesis. (a) Biosynthesis pathway of endosperm starch in wheat grains; (b) synthesis process of storage protein; (c) effect of high temperature on enzyme activity during both starch and storage protein synthesis process. The large red arrow in (a,b) represents the common effect of high and low-temperature stress on protein and starch metabolism; The small arrows in (a,b) represent gene upregulation or downregulation, different colors correspond to the different temperature conditions, which are listed in (c), with the arrow pointing up/down indicating positive/negative effects
Paper: Impact of Temperature Stresses on Wheat Quality: A Focus on Starch and Protein Composition. Pei Han, et al. Foods. 2025 Jul;14(13). PMC12249304, F3
Pathway figure: This diagram illustrates the temperature response mechanism of enzymes and genes involved in starch and storage protein synthesis
